NR0B1 (nuclear receptor subfamily 0, group B, member 1)
Signalling relations curated in SPIKE. Organism: Homo sapiens.

- Interacts with: COPS2 (IP) [PMID 16713569]; SREBF1 (IP) [PMID 16713569]; HNF4A [PMID 19651776]; RORA (IP) [PMID 16713569]; AR (IP) [PMID 16713569]